Pathway figure: The PS473@NKMOF‐101‐[Mn] nanosystem enabling synergistic cancer immunotherapy
Paper: Synergistic Mn‐MOF Activation of Pistol Ribozymes for Cancer Immunotherapy. Ming Zhao, et al. Adv Sci (Weinh). 2026 Apr;13(20). PMC13067846, F1

Caption: Schematic illustration of the PS473@NKMOF‐101‐[Mn] nanosystem enabling synergistic cancer immunotherapy. The system integrates a catalytic Pistol ribozyme into Mn2 +‐based metal‒organic framework nanoparticles (NKMOF‐101‐[Mn]) to achieve targeted cleavage of PD‐L1 mRNA in cancer cells. Upon internalization by tumor cells, the nanosystem rapidly releases Mn2 + and the ribozyme, leading to PD‐L1 mRNA silencing and reduced PD‐L1 expression. Concurrently, Mn2 + activates the innate immune cGAS‒STING pathway in immune cells, promoting the secretion of interferons and interleukins. The combined effects of PD‐L1 silencing and immune activation enhance cytotoxic T‐cell‐mediated tumor cell killing
